Diagram of gemcitabine metabolism and proposed mechanisms of gemcitabine resistance
Promising molecular mechanisms responsible for gemcitabine resistance in cancer. Yanfei Jia, et al. Genes Dis. 2015 Dec;2(4):299-306. PMC6150077, Fig. 1

A diagram of gemcitabine metabolism and proposed mechanisms of gemcitabine resistance. Gemcitabine (dFdC) is a pro-drug that requires cellular uptake and serial phosphorylation to become pharmacologically active. Gemcitabine can interrupt DNA synthesis and then induce cancer cells apoptosis. Gemcitabine resistance can be either intrinsic or acquired. Resistance can result from molecular and cellular changes, including nucleotide metabolism enzymes, apoptosis pathway, ABC transporter proteins, activation of the CSCs and EMT pathway.

Automatic matches of the figure's words to Homo sapiens gene names (unchecked): AKT1, RRM2, RRM1
